1,2-Dimethylhydrazine
KEGG compound C19176

Properties:
* Formula: C2H8N2
* Exact mass: 60.0687
* Mol weight: 60.10

Cross-references:
* CAS: 540-73-8
* PubChem: 124489848
